Organism: Saccharomyces cerevisiae
Source: UbiBrowser, known E3 ligase substrates

Substrates (2):
- EGD2 (Egd2p): PMID 22199232
- EGD1 (Egd1p): PMID 22199232

E3 family: RING
E3 ubiquitin ligase: MOT2 (CCR4-NOT core ubiquitin-protein ligase subunit MOT2)
